MNXR184789: DNA ligase (NAD(+))

Reaction: a deoxyribonucleic acid (MNXM162317) + H(+) (MNXM1) + beta-nicotinamide D-ribonucleotide (MNXM355) + AMP (MNXM728294) = 5-Phospho-terminated-DNAs (MNXM488482) + 3-Hydroxy-Terminated-DNAs (MNXM728569) + NAD(+) (MNXM8)
Mass and charge balanced.
Compounds:
- a deoxyribonucleic acid (MNXM162317; metacycM:DNA-N), C10H14O14P3*4, charge -3, SMILES [*]OP(=O)([O-])OC[C@H]1O[C@@H]([*])C[C@@H]1OP(=O)([O-])OC[C@H]1O[C@@H]([*])C[C@@H]1OP(=O)([O-])O[*]
- H(+) (MNXM1; mnx:PROTON), H, charge 1, SMILES [H+]
- beta-nicotinamide D-ribonucleotide (MNXM355; chebi:14649), C11H14N2O8P, charge -1, SMILES NC(=O)C1=C[N+]([C@@H]2O[C@H](COP(=O)([O-])[O-])[C@@H](O)[C@H]2O)=CC=C1
- AMP (MNXM728294; chebi:456215), C10H12N5O7P, charge -2, SMILES NC1=NC=NC2=C1N=CN2[C@@H]1O[C@H](COP(=O)([O-])[O-])[C@@H](O)[C@H]1O
- 5-Phospho-terminated-DNAs (MNXM488482; seedM:cpd22159), C5H7O9P2*2, charge -3, SMILES [*]OP(=O)([O-])O[C@H]1C[C@H]([*])O[C@@H]1COP(=O)([O-])[O-]
- 3-Hydroxy-Terminated-DNAs (MNXM728569; seedM:cpd22020), C5H8O6P*2, charge -1, SMILES [*]OP(=O)([O-])OC[C@H]1O[C@@H]([*])C[C@@H]1O
- NAD(+) (MNXM8; chebi:57540), C21H26N7O14P2, charge -1, SMILES NC(=O)C1=CC=C[N+]([C@@H]2O[C@H](COP(=O)([O-])OP(=O)([O-])OC[C@H]3O[C@@H](N4C=NC5=C4N=CN=C5N)[C@H](O)[C@@H]3O)[C@@H](O)[C@H]2O)=C1
EC numbers: 6.5.1.2 (DNA ligase (NAD(+))); 6.5.1.6 (DNA ligase (ATP or NAD(+)))

The same reaction in each source database:
- ModelSEED rxn42778: NAD + 3-Hydroxy-Terminated-DNAs + 5-Phospho-terminated-DNAs = AMP + H+ + Nicotinamide ribonucleotide + DNA-N
